LHFP;Unknown_function
Organism: Homo sapiens
Source: Surfaceome, subclasses

Members (4):
- LHFPL1, LHFPL4, LHFPL5, LHFPL7